Text mining of the figure suggests these Homo sapiens genes: NLRP3, HTT, IL1B

Caption: Schematic representation of signaling pathways that mediate the action of MCC950 in rescuing the detrimental effect of the NLRP3-dependent pathway in the presence of mutant HTT. In the current study, we demonstrated that expression of polyQ-expanded mHTT enhanced the activation of the NLRP3 inflammasome in striatal progenitor cell lines (STHdhQ7and STHdhQ109) and a transgenic mouse model of HD (R6/2 mice). Long-term treatment of HD mice with a NLRP3 inhibitor (MCC950) not only reduced the activation of the NLRP3 inflammasome but also rescued neuronal survival and reduced gliosis in a transgenic mouse model (R6/2) of HD. Importantly, oral administration of MCC950 markedly reduced disease progression in R6/2 mice. Collectively, these findings indicate that MCC950 has therapeutic potential for the treatment of HD. Further characterization of the functional role of MCC950 in HD, as proposed herein, will provide important insights that could help facilitate the development of neuroprotective strategies targeting the bioenergetic defects of HD and other aggregate-related diseases
Paper: A selective inhibitor of the NLRP3 inflammasome as a potential therapeutic approach for neuroprotection in a transgenic mouse model of Huntington’s disease. Kai-Po Chen, et al. J Neuroinflammation. 2022;19:56. PMC8882273, F7
Pathway figure: Selective inhibitor of the NLRP3 inflammasome as a potential therapeutic approach for neuroprotection in a transgenic mouse model of Huntington’s disease
